# CD28
Type: protein
Organism: Homo sapiens
Identifier: P10747
Protein name: T-cell-specific surface glycoprotein CD28

Curated causal relations that act on it:
- ITK (Tyrosine-protein kinase ITK/TSK) up-regulates the activity of CD28 by phosphorylation at Tyr206 (PGPTRKHyQPYAPPR), Tyr191 (SRLLHSDyMNMTPRR), Tyr218 (PPRDFAAyRS).
  Evidence (PMID 8992971): EMT can phosphorylate all four tyrosines of the CD28 tail. in vivo, tyrosines other than tyrosine 173 become phosphorylated following CD28 stimulation, this finding suggests that, like LCK, one function of EMT during CD28 signaling is phosphorylation of the receptor.
- ITK (Tyrosine-protein kinase ITK/TSK) up-regulates CD28 by phosphorylation at Tyr191 (SRLLHSDyMNMTPRR), Tyr218 (PPRDFAAyRS), Tyr209 (TRKHYQPyAPPRDFA).
  Evidence (PMID 22936936; Homo sapiens): We demonstrate that emt can phosphorylate all four tyrosines of the cd28 tail, in contrast to lck, which phosphorylates only tyrosine 173. Together with evidence that in vivo, tyrosines other than tyrosine 173 become phosphorylated following cd28 stimulation, this finding suggests that, like lck, one function of emt during cd28 signaling is phosphorylation of the receptor
  Evidence (PMID 8992971; Homo sapiens, T-lymphocyte, leukemia cell): We demonstrate that emt can phosphorylate all four tyrosines of the cd28 tail
  Evidence (PMID 8992971; Homo sapiens, T-lymphocyte, leukemia cell): We demonstrate that emt can phosphorylate all four tyrosines of the cd28 tailother studies demonstrated that tyr191 within the p190yap motif is one of two major phosphorylation sites in cd28-stimulated jurkat t cells, and the only tyrosine residue within the cd28 cytoplasmic tail that is essential for delivery of costimulatory signals
  Evidence (PMID 8992971; Homo sapiens, T-lymphocyte, leukemia cell): We demonstrate that emt can phosphorylate all four tyrosines of the cd28 tail, in contrast to lck, which phosphorylates only tyrosine 173. Together with evidence that in vivo, tyrosines other than tyrosine 173 become phosphorylated following cd28 stimulation, this finding suggests that, like lck, one function of emt during cd28 signaling is phosphorylation of the receptor
  Evidence (PMID 22936936; Homo sapiens, JURKAT cell): We demonstrate that emt can phosphorylate all four tyrosines of the cd28 tailother studies demonstrated that tyr191 within the p190yap motif is one of two major phosphorylation sites in cd28-stimulated jurkat t cells, and the only tyrosine residue within the cd28 cytoplasmic tail that is essential for delivery of costimulatory signals
- LCK (Tyrosine-protein kinase Lck) up-regulates CD28 by phosphorylation at Tyr191 (SRLLHSDyMNMTPRR).
  Evidence (PMID 22936936; Homo sapiens): We demonstrate that emt can phosphorylate all four tyrosines of the cd28 tail, in contrast to lck, which phosphorylates only tyrosine 173. Together with evidence that in vivo, tyrosines other than tyrosine 173 become phosphorylated following cd28 stimulation, this finding suggests that, like lck, one function of emt during cd28 signaling is phosphorylation of the receptor
  Evidence (PMID 8992971; Homo sapiens, T-lymphocyte, leukemia cell): We demonstrate that emt can phosphorylate all four tyrosines of the cd28 tail, in contrast to lck, which phosphorylates only tyrosine 173. Together with evidence that in vivo, tyrosines other than tyrosine 173 become phosphorylated following cd28 stimulation, this finding suggests that, like lck, one function of emt during cd28 signaling is phosphorylation of the receptor